S-adenosyl-L-methionine:pretetramid C-methyltransferase
KEGG reaction R09189

Equation
S-Adenosyl-L-methionine + Pretetramid <=> S-Adenosyl-L-homocysteine + 6-Methylpretetramide

Compounds
* S-Adenosyl-L-methionine (C00019, C15H22N6O5S)
* S-Adenosyl-L-homocysteine (C00021, C14H20N6O5S)
* 6-Methylpretetramide (C06629, C20H15NO6)
* Pretetramid (C18295, C19H13NO6)

Substrate-product pairs
* S-Adenosyl-L-methionine / S-Adenosyl-L-homocysteine (RC00003)
* 6-Methylpretetramide / Pretetramid (RC01662)

Pathways
* Tetracycline biosynthesis (map00253)
* Biosynthesis of type II polyketide products (map01057)
* Metabolic pathways (map01100)
* Biosynthesis of secondary metabolites (map01110)

Modules
* Tetracycline/oxytetracycline biosynthesis, pretetramide => tetracycline/oxytetracycline (M00780)
* Chlortetracycline biosynthesis, pretetramide => chlortetracycline (M00823)

Enzymes
* (EC 2.1.1.-)

Orthologs
* C-methyltransferase (oxyF, K14251)
